1-Methyl-4-phenyl-1,2,3,6-tetrahydropyridine
Simiiformes sp., Comparative Toxicogenomics Database, MeSH D015632

1-Methyl-4-phenyl-1,2,3,6-tetrahydropyridine results in increased expression of protein:
- ARRB1, GRK6 (PMID 15885624)
- GAD1 (PMID 15882945)

1-Methyl-4-phenyl-1,2,3,6-tetrahydropyridine results in increased expression of mRNA:
- DRD2 (PMID 15885624)

Interactions in context:
- Levodopa inhibits the reaction [1-Methyl-4-phenyl-1,2,3,6-tetrahydropyridine results in increased expression of GRK6 protein] (PMID 15885624)
